MNXR130091: acetyl-CoA C-acetyltransferase

Reaction: acetyl-CoA (MNXM1104266) + Acetyl-S-homopantetheine 12-pivalate (MNXM166868) = Acetoacetyl-S-homopantetheine 12-pivalate (MNXM166856) + CoA (MNXM727276)
Not balanced or not checked.
EC numbers: 2.3.1.9 (acetyl-CoA C-acetyltransferase)

The same reaction in each source database:
- SABIO-RK 10839: Coenzyme A + Acetoacetyl-S-homopantetheine 12-pivalate = Acetyl-CoA + Acetyl-S-homopantetheine 12-pivalate
